A drug

Properties
* Formula: C8H8N4. HCl
* Exact mass: 196.0516
* Mol weight: 196.64

Efficacy
* Antihypertensive

Diseases
* Essential hypertension

Metabolism
* Enzyme: NAT

Interactions
* CYP inhibition: CYP2D6

Class
* Cardiovascular agent
* DG03231  Antihypertensive
* DG02046  Hydrazinophthalazine derivative
* Metabolizing enzyme substrate
* DG02928  NAT substrate
* Metabolizing enzyme inhibitor
* DG01645  CYP2D6 inhibitor

The drug described above: Hydralazine hydrochloride (JP19/USP)
KEGG drug D01302
Also called: Apresoline (TN)

Products
* HYDRALAZINE HYDROCHLORIDE (A-S Medication Solutions), HYDRALAZINE HYDROCHLORIDE (A-S Medication Solutions), HYDRALAZINE HYDROCHLORIDE (A-S Medication Solutions), HYDRALAZINE HYDROCHLORIDE (A-S Medication Solutions), HYDRALAZINE HYDROCHLORIDE (A-S Medication Solutions), HYDRALAZINE HYDROCHLORIDE (American Health Packaging), HYDRALAZINE HYDROCHLORIDE (American Regent), HYDRALAZINE HYDROCHLORIDE (Aphena Pharma Solutions - Tennessee), HYDRALAZINE HYDROCHLORIDE (Aphena Pharma Solutions - Tennessee), HYDRALAZINE HYDROCHLORIDE (Aphena Pharma Solutions - Tennessee), HYDRALAZINE HYDROCHLORIDE (Aphena Pharma Solutions - Tennessee), HYDRALAZINE HYDROCHLORIDE (Ascend Laboratories), HYDRALAZINE HYDROCHLORIDE (Baxter Healthcare Corporation), HYDRALAZINE HYDROCHLORIDE (Bryant Ranch Prepack), HYDRALAZINE HYDROCHLORIDE (Bryant Ranch Prepack), HYDRALAZINE HYDROCHLORIDE (Bryant Ranch Prepack), HYDRALAZINE HYDROCHLORIDE (Bryant Ranch Prepack), HYDRALAZINE HYDROCHLORIDE (Bryant Ranch Prepack), HYDRALAZINE HYDROCHLORIDE (Bryant Ranch Prepack), HYDRALAZINE HYDROCHLORIDE (Bryant Ranch Prepack), HYDRALAZINE HYDROCHLORIDE (Bryant Ranch Prepack), HYDRALAZINE HYDROCHLORIDE (Bryant Ranch Prepack), HYDRALAZINE HYDROCHLORIDE (Bryant Ranch Prepack), HYDRALAZINE HYDROCHLORIDE (Bryant Ranch Prepack), HYDRALAZINE HYDROCHLORIDE (Bryant Ranch Prepack), HYDRALAZINE HYDROCHLORIDE (Bryant Ranch Prepack), HYDRALAZINE HYDROCHLORIDE (Bryant Ranch Prepack), HYDRALAZINE HYDROCHLORIDE (Bryant Ranch Prepack), HYDRALAZINE HYDROCHLORIDE (Bryant Ranch Prepack), HYDRALAZINE HYDROCHLORIDE (Bryant Ranch Prepack), HYDRALAZINE HYDROCHLORIDE (Bryant Ranch Prepack), HYDRALAZINE HYDROCHLORIDE (Cadila Pharmaceuticals Limited), HYDRALAZINE HYDROCHLORIDE (Camber Pharmaceuticals), HYDRALAZINE HYDROCHLORIDE (Cardinal Health 107), HYDRALAZINE HYDROCHLORIDE (Cardinal Health 107), HYDRALAZINE HYDROCHLORIDE (Cardinal Health 107), HYDRALAZINE HYDROCHLORIDE (Cardinal Health 107), HYDRALAZINE HYDROCHLORIDE (Cardinal Health 107), HYDRALAZINE HYDROCHLORIDE (Cardinal Health 107), HYDRALAZINE HYDROCHLORIDE (Chartwell RX), HYDRALAZINE HYDROCHLORIDE (Civica), HYDRALAZINE HYDROCHLORIDE (Coupler LLC), HYDRALAZINE HYDROCHLORIDE (Coupler LLC), HYDRALAZINE HYDROCHLORIDE (Coupler LLC), HYDRALAZINE HYDROCHLORIDE (Coupler LLC), HYDRALAZINE HYDROCHLORIDE (Coupler LLC), HYDRALAZINE HYDROCHLORIDE (Eugia US LLC), HYDRALAZINE HYDROCHLORIDE (Exelan Pharmaceuticals), HYDRALAZINE HYDROCHLORIDE (Fresenius Kabi USA), HYDRALAZINE HYDROCHLORIDE (Fresenius Kabi USA), HYDRALAZINE HYDROCHLORIDE (Fresenius Kabi USA), HYDRALAZINE HYDROCHLORIDE (Fresenius Kabi USA), HYDRALAZINE HYDROCHLORIDE (HF Acquisition Co LLC), HYDRALAZINE HYDROCHLORIDE (HF Acquisition Co LLC), HYDRALAZINE HYDROCHLORIDE (HF Acquisition Co LLC), HYDRALAZINE HYDROCHLORIDE (Henry Schein), HYDRALAZINE HYDROCHLORIDE (Heritage Pharmaceuticals Inc. d/b/a Avet Pharmaceuticals), HYDRALAZINE HYDROCHLORIDE (Hikma Pharmaceuticals USA), HYDRALAZINE HYDROCHLORIDE (Macleods Pharmaceuticals Limited), HYDRALAZINE HYDROCHLORIDE (Major Pharmaceuticals), HYDRALAZINE HYDROCHLORIDE (Medical Purchasing Solutions), HYDRALAZINE HYDROCHLORIDE (Medical Purchasing Solutions), HYDRALAZINE HYDROCHLORIDE (Medical Purchasing Solutions), HYDRALAZINE HYDROCHLORIDE (Medical Purchasing Solutions), HYDRALAZINE HYDROCHLORIDE (Meitheal Pharmaceuticals), HYDRALAZINE HYDROCHLORIDE (Modavar Pharmaceuticals LLC), HYDRALAZINE HYDROCHLORIDE (Mylan Institutional), HYDRALAZINE HYDROCHLORIDE (NCS HealthCare of KY), HYDRALAZINE HYDROCHLORIDE (Navinta LLC), HYDRALAZINE HYDROCHLORIDE (Northwind Health Company), HYDRALAZINE HYDROCHLORIDE (NuCare Pharmaceuticals), HYDRALAZINE HYDROCHLORIDE (NuCare Pharmaceuticals), HYDRALAZINE HYDROCHLORIDE (NuCare Pharmaceuticals), HYDRALAZINE HYDROCHLORIDE (PD-Rx Pharmaceuticals), HYDRALAZINE HYDROCHLORIDE (Preferred Pharmaceuticals), HYDRALAZINE HYDROCHLORIDE (ProPharma Distribution), HYDRALAZINE HYDROCHLORIDE (Proficient Rx LP), HYDRALAZINE HYDROCHLORIDE (Proficient Rx LP), HYDRALAZINE HYDROCHLORIDE (Proficient Rx LP), HYDRALAZINE HYDROCHLORIDE (Proficient Rx LP), HYDRALAZINE HYDROCHLORIDE (Proficient Rx LP), HYDRALAZINE HYDROCHLORIDE (REMEDYREPACK), HYDRALAZINE HYDROCHLORIDE (REMEDYREPACK), HYDRALAZINE HYDROCHLORIDE (REMEDYREPACK), HYDRALAZINE HYDROCHLORIDE (REMEDYREPACK), HYDRALAZINE HYDROCHLORIDE (REMEDYREPACK), HYDRALAZINE HYDROCHLORIDE (REMEDYREPACK), HYDRALAZINE HYDROCHLORIDE (REMEDYREPACK), HYDRALAZINE HYDROCHLORIDE (Radha Pharmaceuticals), HYDRALAZINE HYDROCHLORIDE (Safecor Health), HYDRALAZINE HYDROCHLORIDE (ScieGen Pharmaceuticals), HYDRALAZINE HYDROCHLORIDE (Strides Pharma Science Limited), HYDRALAZINE HYDROCHLORIDE (Teva Pharmaceuticals USA), HYDRALAZINE HYDROCHLORIDE (Zydus Pharmaceuticals USA)

Classification
* Anatomical Therapeutic Chemical (ATC) classification > C CARDIOVASCULAR SYSTEM > C02 ANTIHYPERTENSIVES > C02D ARTERIOLAR SMOOTH MUSCLE, AGENTS ACTING ON > C02DB Hydrazinophthalazine derivatives > C02DB02 Hydralazine
* USP drug classification > Cardiovascular Agents > Vasodilators > Vasodilators, Direct-acting Arterial > Hydralazine
* Therapeutic category of drugs in Japan > 2  Agents affecting individual organs > 21  Cardiovascular agents > 214  Antihypertensives > 2142  Hydralazines
* Drug groups > Cardiovascular agent > DG03231  Antihypertensive > DG00261  Hydralazine
* Drug groups > Cardiovascular agent > DG02046  Hydrazinophthalazine derivative > DG00261  Hydralazine
* Drug groups > Metabolizing enzyme substrate > DG02928  NAT substrate > DG00261  Hydralazine
* Drug groups > Metabolizing enzyme inhibitor > DG01645  CYP2D6 inhibitor > DG00261  Hydralazine
* Drugs listed in the Japanese Pharmacopoeia > Chemicals
* Drug metabolizing enzymes and transporters [br08309.html] > Drug metabolizing enzymes

Comment
* Hydrazinophthalazine derivative
* Therapeutic category: 2142
* ATC code: C02DB02
* Chemical structure group: DG00261
* Product (DG00261): D01302<JP/US>
* Product (mixture): D10209<US>

Cross-references
* CAS: 304-20-1
* PubChem: 7848365
* ChEBI: 31672
* LigandBox: D01302
* J-GLOBAL: J257.318K
